MNXR185489: reaction in the MetaNetX namespace

Reaction: D-glucose (MNXM1364061) = a debranched alpha-limit dextrin (MNXM7206) + H2O (WATER)
Not balanced or not checked.
Compounds:
- D-glucose (MNXM1364061; chebi:4167), C6H12O6, charge 0, SMILES OC[C@H]1OC(O)[C@H](O)[C@@H](O)[C@@H]1O
- a debranched alpha-limit dextrin (MNXM7206; metacycM:CPD0-1027), C60H100O51*2, charge 0, SMILES [*]OC1O[C@H](CO)[C@@H](O[C@H]2O[C@H](CO)[C@@H](O[C@H]3O[C@H](CO)[C@@H](O[C@H]4O[C@H](CO)[C@@H](O[C@H]5O[C@H](CO)[C@@H](O[C@H]6O[C@H](CO)[C@@H](O[C@H]7O[C@H](CO)[C@@H](O[C@H]8O[C@H](CO)[C@@H](O[C@H]9O[C@H](CO)[C@@H](O[C@H]%10O[C@H](CO)[C@@H](O[*])[C@H](O)[C@H]%10O)[C@H](O)[C@H]9O)[C@H](O)[C@H]8O)[C@H](O)[C@H]7O)[C@H](O)[C@H]6O)[C@H](O)[C@H]5O)[C@H](O)[C@H]4O)[C@H](O)[C@H]3O)[C@H](O)[C@H]2O)[C@H](O)[C@H]1O
- H2O (WATER; mnx:WATER), H2O, charge 0, SMILES [H]O[H]

The same reaction in each source database:
- ModelSEED rxn44020: H2O + CPD0-1027 = D-Glucose
